Ortholog: cGMP-specific 3',5'-cyclic phosphodiesterase, invertebrate
KEGG ortholog K13763
Symbol: PDE6N
EC: 3.1.4.35

## Reactions catalysed
* 3',5'-Cyclic GMP + H2O <=> GMP (R01234)

## Pathways
* Purine metabolism (map00230)
* Metabolic pathways (map01100)

## Functional classification
* Enzymes > 3. Hydrolases > 3.1  Acting on ester bonds > 3.1.4  Phosphoric-diester hydrolases > 3.1.4.35  3',5'-cyclic-GMP phosphodiesterase

## Genes in model organisms
* Drosophila melanogaster (fruit fly): Pde6

## Cross-references
* GO: 0047555

## References
* Day JP et al. A novel role for a Drosophila homologue of cGMP-specific phosphodiesterase in the active transport of cGMP. Biochem J 393:481-8 (2006) doi:10.1042/BJ20051505
